IL1F10: pathway-derived functional interactions
Reactome functional interaction network. Organism: Homo sapiens.

- IL1F10 inhibits (-) [inhibition] IL1RAP, IL36A, IL36B, IL36G, MAPK8.
- IL1F10 is acted on by [activation, same complex, shared input] IL1RAPL1.
- IL1F10 is functionally linked, without direction, to [same complex, same reaction, shared input] IL1RL2.